Pathway figure: Canonical and non-canonical NFKB pathways
Paper: To NFκB or not to NFκB: The Dilemma on How to Inhibit a Cancer Cell Fate Regulator. Daniela Sorriento, et al. Transl Med UniSa. 2012 Sep-Dec;4:73-85. PMC3728801, F1
Text mining of the figure suggests these Homo sapiens genes: RELA, RELB, AN, INA

Caption: Canonical and non-canonical NFκB pathways. NFκB activation depends on two different signalling pathways which on turn depend on IKK activity. IKK is composed of two catalytic subunits, IKKα and IKKβ (also known as IKK1 and IKK2), and an essential regulatory subunit, IKKγ (also known as NEMO). IKKβ is mostly required for the canonical NFκB pathway that depends on IκB degradation. Indeed, NFκB dimers containing RelA or c-Rel are retained in the cytoplasm through interaction with the inhibitors of NFκB (IκBs). In response to stimuli, IκBs are phosphorylated and degraded by the proteasome. This allows NFκB dimers to translocate to the nucleus to stimulate gene transcription. IKKα is mainly involved in a non-canonical NFκB pathway that regulates, at least, the RelB/p52 dimer []. In resting cells, RelB is associated with p100 in the cytoplasm. Upon cell stimulation, the IκB-like C terminus of p100 is degraded, and the resulting RelB-p52 dimers translocate to the nucleus.
